Pathway: L-asparagine biosynthesis
Organism: Ureaplasma parvum serovar 3 (strain ATCC 700970)

Class: Amino-acid biosynthesis

Sub-pathway: L-asparagine from L-aspartate (ammonia route)
Step 1 of 1: Aspartate--ammonia ligase, gene asnA (UU363), UniProt Q9PQC8, EC 6.3.1.1
  L-aspartate + NH4(+) + ATP = L-asparagine + AMP + diphosphate + H(+) [RHEA:11372]
  Location: Cytoplasm
  Evidence for the pathway: by sequence model
